Organism: Homo sapiens
Type: enzyme
EC: 2.3.2.27
Location: Cell membrane; Late endosome membrane; Golgi apparatus; Lysosome membrane; Multi-pass membrane protein; Multi-pass membrane protein; Multi-pass membrane protein; Multi-pass membrane protein; Multi-pass membrane protein; Multi-pass membrane protein; trans-Golgi network membrane; Cytoplasmic vesicle membrane; Early endosome membrane
General function: Involved in zinc ion binding
Specific function: E3 ubiquitin-protein ligase that mediates ubiquitination of TFRC, CD86, FAS and MHC class II proteins, such as HLA-DR alpha and beta, and promotes their subsequent endocytosis and sorting to lysosomes via multivesicular bodies. By constitutively ubiquitinating MHC class II proteins in immature dendritic cells, downregulates their cell surface localization thus sequestering them in the intracellular endosomal system
Domains: zf-C3HC4 (PF00097)

Associated metabolites
Adenosine monophosphate; Pyrophosphate; Adenosine triphosphate; Phosphate

Gene Ontology
Function: cation binding; ion binding; metal ion binding; binding; transition metal ion binding; zinc ion binding

References
PMID 14702039, PMID 17974005, PMID 14722266, PMID 18389477, PMID 19117940, PMID 17255932, PMID 18305173

Protein: E3 ubiquitin-protein ligase MARCH1 (gene MARCH1, UniProt Q8TCQ1, HMDBP09290, locus 4q32.2); also called MARCH-I, Membrane-associated RING finger protein 1, Membrane-associated RING-CH protein I, RING finger protein 171